conserved hypothetical protein (PA4792)

Organism: Pseudomonas aeruginosa PAO1
Location: Unknown
General function: lipid metabolic process
Specific function: phosphoric diester hydrolase activity

Gene Ontology
Function: phosphoric diester hydrolase activity
Process: lipid metabolic process